Organism: Streptococcus uberis 0140J
Source: RegPrecise 3
Regulator type: RNA regulatory element
Size: 1 genes in 1 operons
Method: comparative genomics reconstruction; positions are relative to the first gene's start codon

Regulated operons:
Operon queT
  Element: ATGCTACAATAATAA... at -113 (score 83.2)
  queT (SUB0657): Substrate-specific component QueT (COG4708) of predicted queuosine-regulated ECF transporter

Regulon: preQ1-II regulon
Biological process: Queuosine biosynthesis
Effector: Pre-queuosine
Regulator family: RF01054
Regulog: preQ1-II - Streptococcaceae
